dihydroberbine (cpd48289) in ModelSEED biochemistry

formula C20H21NO4, charge 0, mass 339.39; SMILES COc1cc2c(cc1OC)[C@@H]1Cc3ccc4c(c3CN1CC2)OCO4; InChIKey UWEHVAXMSWXKRW-INIZCTEOSA-N

MetaCyc CPD-21761

Formed in:
- O2 + Reduced flavin + (S)-2-methylscoulerine <=> 2 H2O + H+ + Flavin + dihydroberbine (rxn57312)
Consumed in:
- 2 O2 + H+ + dihydroberbine => 2 H2O2 + epiberberine (rxn59063)